EC 2.7.4.9: dTMP kinase (BRENDA) (part 3 of 6)
Reaction: ATP + dTMP = ADP + dTDP

Ronceret, A.; Gadea-Vacas, J.; Guilleminot, J.; Lincker, F.; Delorme, V.; Lahmy, S.; Pelletier, G.; Chaboute, M.E.; Devic, M. The first zygotic division in Arabidopsis requires de novo transcription of thymidylate kinase (2008), Plant J., 53, 776-789.
Organisms: Arabidopsis thaliana
Protein: ZEU1 (A0NAB2)
Localisation: cytosol (shorter isoform); mitochondrion (longer isoform)
Source tissue: transcription is activated during the G1/S-phase of the cell cycle. The single gene produces a longer isoform targeted to the mitochondria and a shorter cytosolic isoform
Variants: T-DNA insertion line zeus1 contains a sporophytic zygote-lethal mutation in thymidylate kinase. In plants with targeted gene disruption, the reporter gene is preferentially expressed in cells undergoing division, but is not detected during the male and female gametophytic mitoses. Reporter gene expression is observed in mature embryo sacs prior to fertilization

Carnrot, C.; Wang, L.; Topalis, D.; Eriksson, S. Mechanisms of substrate selectivity for Bacillus anthracis thymidylate kinase (2008), Protein Sci., 17, 1486-1493.
Organisms: Bacillus anthracis
Protein: tmk (Q81W11)
Reaction and mechanism: ATP + dTMP = ADP + dTDP (binding of D-dTMP is through a network of hydrogen bonds to the pyrimidine ring involving residues R70, S97, and Q101, and the base is stacked by residue Y66. The phosphate group is tightly coordinated by residues R34, D91, and R92)
Substrates and products: ATP + 2',3'-dideoxy-2',3'-didehydrothymidine 5'-monophosphate -> ADP + 2',3'-dideoxy-2',3'-didehydrothymidine 5'-diphosphate; ATP + 5-fluorodeoxyuridine 5'-monophosphate -> ADP + 5-fluorodeoxyuridine 5'-diphosphate (poor substrate); ATP + AMP -> ADP + ADP (3.7% of the activity with dTMP); ATP + D-2'-fluoroarabinosyl-5-methyldeoxyuridine 5'-monophosphate -> ADP + D-2'-fluoroarabinosyl-5-methyldeoxyuridine 5'-diphosphate (172% of the activity with dTMP); ATP + dAMP -> ADP + dADP (2.7% of the activity with dTMP); ATP + dCMP -> ADP + dCDP (1% of the activity with dTMP); ATP + dTMP -> ADP + dTDP; ATP + dUMP -> ADP + dUDP (10.7% of the activity with dTMP); ATP + IMP -> ADP + IDP (1% of the activity with dTMP); ATP + L-2'-fluoroarabinosyl-5-methyldeoxyuridine 5'-monophosphate -> ADP + L-2'-fluoroarabinosyl-5-methyldeoxyuridine 5'-diphosphate (poor substrate); dATP + dTMP -> dADP + dTDP (dATP, 83% of the activity with ATP); no substrate: 3'-azidothymidine 5'-monophosphate
Inhibitors (-): 2',3'-dideoxy-2',3'-didehydrothymidine (poor inhibitor); 3'-azidothymidine (poor inhibitor); 5-fluorodeoxyuridine (poor inhibitor); D-2'-fluoroarabinosyl-5-methyldeoxyuridine (poor inhibitor; strong); deoxythymidine (poor inhibitor)
IC50: 0.01 mM for D-2'-fluoroarabinosyl-5-methyldeoxyuridine (pH 7.6, 37°C)
KM: 0.0044 mM for D-2'-fluoroarabinosyl-5-methyldeoxyuridine 5'-monophosphate (pH 7.6, 37°C); 0.033 mM for dTMP; 0.167 mM for L-2'-fluoroarabinosyl-5-methyldeoxyuridine 5'-monophosphate (pH 7.6, 37°C)
Crystal structure: structural model based on staphylococcus aureus structure

Hu, C.M.; Chang, Z.F. A bioluminescent method for measuring thymidylate kinase activity suitable for high-throughput screening of inhibitor (2010), Anal. Biochem., 398, 269-271.
Organisms: Homo sapiens
Substrates and products: ATP + dTMP -> ADP + dTDP
Cofactors: ATP
Inhibitors (-): 5,5'-dithio-bis(2-nitrobenzoic acid) (general thymidylate kinase inhibitor)
Cloning: expressed in Escherichia coli JM109 cells
Purification: glutathione beads chromatography
Names used: thymidylate kinase; TMPK

Chien, C.Y.; Chen, B.R.; Chou, C.K.; Sclafani, R.A.; Su, J.Y. The yeast Cdc8 exhibits both deoxythymidine monophosphate and diphosphate kinase activities (2009), FEBS Lett., 583, 2281-2286.
Organisms: Saccharomyces cerevisiae
Substrates and products: ATP + dTMP -> ADP + dTDP; Cdc8 does not phosphorylate dAMP, dGMP and dCMP
Cofactors: ATP
Specific activity: 0.0029 µmol/min/mg (at 37°C)
Molecular weight: 24800 Da (estimated from amino acid sequence); 52000 Da (GST-tagged enzyme, SDS-PAGE)
Cloning: expressed in Escherichia coli BL21(DE3) cells
Purification: glutathione-Sepharose column chromatography and Mono Q column chromatography
Names used: Cdc8 (Cdc8 exhibits both deoxythymidine monophosphate and diphosphate kinase activities); deoxythymidine monophosphate kinase; TMPK

Andrade, C.H.; Pasqualoto, K.F.; Ferreira, E.I.; Hopfinger, A.J. Rational design and 3D-pharmacophore mapping of 5'-thiourea-substituted alpha-thymidine analogues as mycobacterial TMPK inhibitors (2009), J. Chem. Inf. Model., 49, 1070-1078.
Organisms: Mycobacterium tuberculosis
Protein: tmk (P9WKE1)
Substrates and products: ATP + dTMP -> ADP + dTDP
Cofactors: ATP
Inhibitors (-): 1,3-bis[[(2S,3R,5R)-2-(hydroxymethyl)-5-(5-methyl-2,4-dioxo-3,4-dihydropyrimidin-1(2H)-yl)tetrahydrofuran-3-yl]methyl]urea; 1-(3,4-dichlorophenyl)-3-[[(2R,3S,5S)-3-hydroxy-5-(5-methyl-2,4-dioxo-3,4-dihydropyrimidin-1(2H)-yl)tetrahydrofuran-2-yl]methyl]thiourea; 1-(4-chlorophenyl)-3-[[(2R,3S,5S)-3-hydroxy-5-(5-methyl-2,4-dioxo-3,4-dihydropyrimidin-1(2H)-yl)tetrahydrofuran-2-yl]methyl]thiourea; 1-[(2S,4S,5R)-5-(aminomethyl)-4-hydroxytetrahydrofuran-2-yl]-5-methylpyrimidine-2,4(1H,3H)-dione; 1-[(2S,4S,5R)-5-(azidomethyl)-4-hydroxytetrahydrofuran-2-yl]-5-methylpyrimidine-2,4(1H,3H)-dione; 1-[2-[(5-methyl-2,4-dioxo-3,4-dihydropyrimidin-1(2H)-yl)methoxy]ethyl]-3-phenylthiourea; 1-[4-chloro-3-(trifluoromethyl)phenyl]-3-[2-[(5-methyl-2,4-dioxo-3,4-dihydropyrimidin-1(2H)-yl)methoxy]ethyl]thiourea; 1-[4-chloro-3-(trifluoromethyl)phenyl]-3-[[(2R,3S,5S)-3-hydroxy-5-(5-methyl-2,4-dioxo-3,4-dihydropyrimidin-1(2H)-yl)tetrahydrofuran-2-yl]methyl]thiourea; 1-[4-chloro-3-(trifluoromethyl)phenyl]-3-[[(2R,3S,5S)-3-hydroxy-5-(5-methyl-2,4-dioxo-3,4-dihydropyrimidin-1(2H)-yl)tetrahydrofuran-2-yl]methyl]urea; 1-[[(2R,3S,5S)-3-hydroxy-5-(5-methyl-2,4-dioxo-3,4-dihydropyrimidin-1(2H)-yl)tetrahydrofuran-2-yl]methyl]-3-(4-methoxyphenyl)thiourea; 1-[[(2R,3S,5S)-3-hydroxy-5-(5-methyl-2,4-dioxo-3,4-dihydropyrimidin-1(2H)-yl)tetrahydrofuran-2-yl]methyl]-3-(4-methylphenyl)thiourea; 1-[[(2R,3S,5S)-3-hydroxy-5-(5-methyl-2,4-dioxo-3,4-dihydropyrimidin-1(2H)-yl)tetrahydrofuran-2-yl]methyl]-3-phenylthiourea; 1-[[(2R,3S,5S)-3-hydroxy-5-(5-methyl-2,4-dioxo-3,4-dihydropyrimidin-1(2H)-yl)tetrahydrofuran-2-yl]methyl]-3-pyridin-3-ylthiourea; 1-[[(2S,3R,5R)-2-(hydroxymethyl)-5-(5-methyl-2,4-dioxo-3,4-dihydropyrimidin-1(2H)-yl)tetrahydrofuran-3-yl]methyl]-3-phenylthiourea; 3'-([[(4-chlorophenyl)carbamothioyl]amino]methyl)-3'-deoxythymidine; 3'-deoxy-3'-([[(3,4-dichlorophenyl)carbamothioyl]amino]methyl)thymidine; 3'-deoxy-3'-([[(4-methoxyphenyl)carbamothioyl]amino]methyl)thymidine; 3'-deoxy-3'-([[(4-methylphenyl)carbamothioyl]amino]methyl)thymidine; 3'-[([[4-(benzyloxy)phenyl]carbamothioyl]amino)methyl]-3'-deoxythymidine; 3'-[([[4-chloro-3-(trifluoromethyl)phenyl]carbamothioyl]amino)methyl]-3'-deoxythymidine; 5'-([[4-chloro-3-(trifluoromethyl)benzyl]carbamothioyl]amino)-5'-deoxythymidine; 5'-deoxy-5'-([[2-(3,4-dichlorophenyl)ethyl]carbamothioyl]amino)thymidine; 5'-deoxy-5'-[(tricyclo[3.3.1.13,7]dec-1-ylcarbamothioyl)amino]thymidine; 5'-deoxy-5'-[[(2-phenylethyl)carbamothioyl]amino]thymidine; 5'-deoxy-5'-[[(3,4-dichlorophenyl)carbamoyl]amino]thymidine; 5'-deoxy-5'-[[(4-morpholin-4-ylphenyl)carbamothioyl]amino]thymidine; 5'-deoxy-5'-[[(diphenylmethyl)carbamothioyl]amino]thymidine; 5'-deoxy-5'-[[(phenylcarbonyl)carbamothioyl]amino]thymidine; 5'-[(benzylcarbamothioyl)amino]-5'-deoxythymidine; 5'-[([[9-(2-carboxyphenyl)-3-oxo-2,3-dihydro-1H-xanthen-6-yl]oxy]carbamothioyl)amino]-5'-deoxythymidine; N-[[(2R,3S,5S)-3-hydroxy-5-(5-methyl-2,4-dioxo-3,4-dihydropyrimidin-1(2H)-yl)tetrahydrofuran-2-yl]methyl]benzamide
Names used: thymidine monophosphate kinase; TMPK

Kohler, J.J.; Hosseini, S.H.; Cucoranu, I.; Zhelyabovska, O.; Green, E.; Ivey, K.; Abuin, A.; Fields, E.; Hoying, A.; Russ, R.; Santoianni, R.; Raper, C.M.; Yang, Q.; Lavie, A.; Lewis, W. Transgenic cardiac-targeted overexpression of human thymidylate kinase (2010), Lab. Invest., 90, 383-390.
Organisms: Homo sapiens
Substrates and products: ATP + dTMP -> ADP + dTDP
Cofactors: ATP
Localisation: mitochondrion
Cloning: expressed in Mus musculus heart
Names used: thymidylate kinase; TMPK

Kandeel, M.; Kato, A.; Kitamura, Y.; Kitade, Y. Thymidylate kinase: the lost chemotherapeutic target (2009), Nucleic Acids Symp. Ser., 53, 283-284.
Organisms: Anaplasma marginale, Plasmodium falciparum
Substrates and products: ATP + dGMP -> ADP + dGDP [Plasmodium falciparum, Anaplasma marginale]; ATP + TMP -> ADP + TDP [Plasmodium falciparum, Anaplasma marginale]
Cofactors: ATP [Plasmodium falciparum, Anaplasma marginale]
Inhibitors (-): 1-[(1R,2R,4R,5S)-4-(hydroxymethyl)-6-oxabicyclo[3.1.0]hex-2-yl]-5-methylpyrimidine-2,4(1H,3H)-dione [Anaplasma marginale, Plasmodium falciparum]
KM: 0.022 mM for TMP [Plasmodium falciparum]; 0.03 mM for dGMP [Plasmodium falciparum]
kcat: 2.9 s-1 for dGMP [Plasmodium falciparum]; 3.4 s-1 for TMP [Plasmodium falciparum]
Names used: thymidylate kinase [Plasmodium falciparum, Anaplasma marginale]; TMK [Plasmodium falciparum, Anaplasma marginale]

Meyer, P.; Caillat, C.; Topalis, D.; Balzarini, J.; Deville-Bonne, D. Structural basis for the specificity of thymidylate kinases from human pathogens: implications for nucleotide analogues activation (2009), Nucleic Acids Symp. Ser., 53, 41.
Organisms: unidentified poxvirus
Natural substrates and products: ATP + dTMP -> ADP + dTDP
Substrates and products: poxvirus thymidylate kinase can also accept bulky analogues such as dGMP or 5-bromo-vinyl-dUMP as substrates
Cofactors: ATP
Names used: thymidylate kinase; TMP kinase

Caillat, C.; Topalis, D.; Agrofoglio, L.A.; Pochet, S.; Balzarini, J.; Deville-Bonne, D.; Meyer, P. Crystal structure of poxvirus thymidylate kinase: an unexpected dimerization has implications for antiviral therapy (2008), Proc. Natl. Acad. Sci. USA, 105, 16900-16905.
Organisms: Vaccinia virus
Protein: OPG178 (P68693)
Substrates and products: ATP + (E)-5-(2-bromovinyl)-deoxyuridine monophosphate -> ? (5% of the TMP efficiency); ATP + brivudin -> ?; ATP + dGMP -> ? (5% of the TMP efficiency); ATP + dUMP -> ?; ATP + TMP -> ?; N-methanocarbathymidine -> ?
Cofactors: ATP
Metals and ions: Mg2+ (contains Mg2+ at the active site)
Inhibitors (-): (E)-5-(2-bromovinyl)-deoxyuridine; 5-bromo-deoxyuridine; 5-chloro-deoxyuridine; 5-fluoro-deoxyuridine; 5-iodo-deoxyuridine; deoxythymidine; deoxyuridine
Ki: 0.007 mM for 5-bromo-deoxyuridine; 0.015 mM for 5-chloro-deoxyuridine; 0.023 mM for 5-iodo-deoxyuridine; 0.025 mM for deoxythymidine; 0.5 mM for (E)-5-(2-bromovinyl)-deoxyuridine; 0.7 mM for 5-fluoro-deoxyuridine; 1 mM for deoxyuridine
KM: 0.19 mM for (E)-5-(2-bromovinyl)-deoxyuridine monophosphate
kcat: 0.86 s-1 for (E)-5-(2-bromovinyl)-deoxyuridine monophosphate
Subunits: dimer (x-ray crystallography)
Thermal stability: 42.5 °C (the midtemperature of thermal denaturation is 42.5°C)
Crystal structure: TMPK bound to TDP and to brivudin monophosphate, hanging drop vapor diffusion method
Names used: thymidylate kinase; TMPK

Wayengera, M. Theoretical basis for reducing time-lines to the determination of positive Mycobacterium tuberculosis cultures using thymidylate kinase (TMK) assays (2009), Theor. Biol. Med. Model., 6, 4-4.
Organisms: Mycobacterium tuberculosis
Substrates and products: ATP + dTMP -> ADP + dTDP
Cofactors: ATP
Function: physiological function (the enzyme is critical for the synthesis of the thymidine triphosphate precursor necessary for DNA synthesis)
Names used: thymidylate kinase; TMK

Leibly, D.J.; Abendroth, J.; Bryan, C.M.; Sankaran, B.; Kelley, A.; Barrett, L.K.; Stewart, L.; Van Voorhis, W.C. Structure of thymidylate kinase from Ehrlichia chaffeensis (2011), Acta Crystallogr. Sect. F, 67, 1090-1094.
Organisms: Ehrlichia chaffeensis
Protein: tmk (Q2GHN3)
Substrates and products: ATP + TMP -> ADP + TDP
Metals and ions: Mg2+ (required)
Crystal structure: using 100 mM Bis-Tris propane pH 7.5, 200 mM sodium sulfate, 20% (w/v) PEG 3350
Cloning: expressed in Escherichia coli Rosetta Oxford cells
Purification: nickel HisTrap column chromatography and Superdex 75 gel filtration
Names used: thymidylate kinase; TMPK

Kandeel, M.; Kitade, Y. The substrate binding preferences of Plasmodium thymidylate kinase (2011), Biol. Pharm. Bull., 34, 173-176.
Organisms: Plasmodium falciparum
Substrates and products: ATP + dGMP <=> ADP + dGDP (dGMP is unable to displace TMP from its binding site); ATP + TMP <=> ADP + TDP (TMP is able to partially displace dGMP from the binding site)
Function: physiological function (thymidylate kinase is a key enzyme in the control of nucleotide metabolism and synthesis of DNA)
Cloning: expressed in Escherichia coli
Purification: TALON metal affinity resin column chromatography
Names used: ATP: TMP phosphotransferase; deoxythymidine monophosphate kinase; dTMP kinase; thymidylate kinase; TMPK

Van Poecke, S.; Munier-Lehmann, H.; Helynck, O.; Froeyen, M.; Van Calenbergh, S. Synthesis and inhibitory activity of thymidine analogues targeting Mycobacterium tuberculosis thymidine monophosphate kinase (2011), Bioorg. Med. Chem., 19, 7603-7611.
Organisms: Mycobacterium tuberculosis
Substrates and products: ATP + dTMP -> ADP + dTDP
Inhibitors (-): 1-(((2R,3S,5S)-2-(hydroxymethyl)-5-(5-methyl-2,4-dioxo-3,4-dihydropyrimidin-1(2H)-yl)tetrahydrofuran-3-yl)methyl)-3-(((2S,3R,5R)-2-(hydroxymethyl)-5-(5-methyl-2,4-dioxo-3,4-dihydropyrimidin-1(2H)-yl)tetrahydrofuran-3-yl)methyl)urea; 2',5'-dideoxy-5'-(4-phenyl-1H-1,2,3-triazol-1-yl)-3,4-dihydrothymidine; 2',5'-dideoxy-5'-([[3-(trifluoromethyl)phenyl]carbamoyl]amino)-3,4-dihydrothymidine; 3',5'-diazido-2',3',5'-trideoxy-3,4-dihydrothymidine; 3'-(4-chlorophenyl-1,2,3-triazol-1-yl)-3'-deoxy-4-thio-beta-D-thymidine; 3'-(4-chlorophenyl-1,2,3-triazol-1-yl)-3'-deoxy-alpha-D-thymidine; 3'-azido-3'-deoxy-4-thio-beta-D-thymidine; 3'-azido-3'-deoxy-alpha-D-thymidine; 3'-[([[4-chloro-3-(trifluoromethyl)phenyl]carbamothioyl]amino)methyl]-2',3'-dideoxy-3,4-dihydrothymidine; 5'-(4-benzyl-1H-1,2,3-triazol-1-yl)-2',5'-dideoxy-3,4-dihydrothymidine; 5'-(4-chlorophenyl-1,2,3-triazol-1-yl)-5'-deoxy-alpha-D-thymidine; 5'-(4-chlorophenyl-1,2,3-triazol-1-yl)-5'-deoxy-beta-D-thymidine; 5'-([[4-chloro-3-(trifluoromethyl)phenyl]carbamothioyl]amino)-2',5'-dideoxy-3,4-dihydro-alpha-thymidine; 5'-([[4-chloro-3-(trifluoromethyl)phenyl]carbamoyl]amino)-2',5'-dideoxy-3,4-dihydrothymidine; 5'-azido-2',5'-dideoxy-3,4-dihydrothymidine; 5'-[4-(4-chlorophenyl)-1H-1,2,3-triazol-1-yl]-2',5'-dideoxy-3,4-dihydrothymidine; 5'-[5-(2-aminobenzyl)-1H-1,2,3-triazol-1-yl]-2',5'-dideoxy-3,4-dihydrothymidine; 5'-[5-amino-4-[4-chloro-3-(trifluoromethyl)phenyl]-1H-1,2,3-triazol-1-yl]-2',5'-dideoxy-3,4-dihydrothymidine; 5-(5'-amino-5'-deoxy-beta-D-thymidin-5'-N-yl)-1-(4-chloro-3-trifluoromethylphenyl)-tetrazole; not inhibited by N-(5'-deoxy-4-thio-alpha-D-thymidin-5'-yl)-N'-phenylthiourea; N-(5'-deoxy-4-thio-alpha-D-thymidin-5'-yl)-N'-(3-trifluoromethyl-4-chlorophenyl)thiourea
Ki: 0.00017 mM for N-(5'-deoxy-4-thio-alpha-D-thymidin-5'-yl)-N'-(3-trifluoromethyl-4-chlorophenyl)thiourea (in 50 mM Tris-HCl, pH 7.4, 50 mM KCl, 2 mM MgCl2, at 37°C); 0.0006 mM for 5'-([[4-chloro-3-(trifluoromethyl)phenyl]carbamothioyl]amino)-2',5'-dideoxy-3,4-dihydro-alpha-thymidine (in 50 mM Tris-HCl, pH 7.4, 50 mM KCl, 2 mM MgCl2, at 37°C); 0.0021 mM for 5'-[4-(4-chlorophenyl)-1H-1,2,3-triazol-1-yl]-2',5'-dideoxy-3,4-dihydrothymidine (in 50 mM Tris-HCl, pH 7.4, 50 mM KCl, 2 mM MgCl2, at 37°C); 0.0023 mM for 5'-[5-(2-aminobenzyl)-1H-1,2,3-triazol-1-yl]-2',5'-dideoxy-3,4-dihydrothymidine (in 50 mM Tris-HCl, pH 7.4, 50 mM KCl, 2 mM MgCl2, at 37°C); 0.0027 mM for 5'-(4-benzyl-1H-1,2,3-triazol-1-yl)-2',5'-dideoxy-3,4-dihydrothymidine (in 50 mM Tris-HCl, pH 7.4, 50 mM KCl, 2 mM MgCl2, at 37°C); 0.0028 mM for 2',5'-dideoxy-5'-([[3-(trifluoromethyl)phenyl]carbamoyl]amino)-3,4-dihydrothymidine (in 50 mM Tris-HCl, pH 7.4, 50 mM KCl, 2 mM MgCl2, at 37°C); 0.0042 mM for 2',5'-dideoxy-5'-(4-phenyl-1H-1,2,3-triazol-1-yl)-3,4-dihydrothymidine (in 50 mM Tris-HCl, pH 7.4, 50 mM KCl, 2 mM MgCl2, at 37°C); 0.005 mM for 3'-[([[4-chloro-3-(trifluoromethyl)phenyl]carbamothioyl]amino)methyl]-2',3'-dideoxy-3,4-dihydrothymidine (in 50 mM Tris-HCl, pH 7.4, 50 mM KCl, 2 mM MgCl2, at 37°C); 0.006 mM for 3'-azido-3'-deoxy-alpha-D-thymidine (in 50 mM Tris-HCl, pH 7.4, 50 mM KCl, 2 mM MgCl2, at 37°C); 0.009 mM for 5'-(4-chlorophenyl-1,2,3-triazol-1-yl)-5'-deoxy-alpha-D-thymidine (in 50 mM Tris-HCl, pH 7.4, 50 mM KCl, 2 mM MgCl2, at 37°C); 0.0099 mM for 5'-([[4-chloro-3-(trifluoromethyl)phenyl]carbamoyl]amino)-2',5'-dideoxy-3,4-dihydrothymidine (in 50 mM Tris-HCl, pH 7.4, 50 mM KCl, 2 mM MgCl2, at 37°C); 0.015 mM for 3'-(4-chlorophenyl-1,2,3-triazol-1-yl)-3'-deoxy-4-thio-beta-D-thymidine (in 50 mM Tris-HCl, pH 7.4, 50 mM KCl, 2 mM MgCl2, at 37°C); 0.0265 mM for 5'-azido-2',5'-dideoxy-3,4-dihydrothymidine (in 50 mM Tris-HCl, pH 7.4, 50 mM KCl, 2 mM MgCl2, at 37°C); 0.028 mM for 3',5'-diazido-2',3',5'-trideoxy-3,4-dihydrothymidine (in 50 mM Tris-HCl, pH 7.4, 50 mM KCl, 2 mM MgCl2, at 37°C); 0.035 mM for 3'-(4-chlorophenyl-1,2,3-triazol-1-yl)-3'-deoxy-alpha-D-thymidine (in 50 mM Tris-HCl, pH 7.4, 50 mM KCl, 2 mM MgCl2, at 37°C); 0.037 mM for 1-(((2R,3S,5S)-2-(hydroxymethyl)-5-(5-methyl-2,4-dioxo-3,4-dihydropyrimidin-1(2H)-yl)tetrahydrofuran-3-yl)methyl)-3-(((2S,3R,5R)-2-(hydroxymethyl)-5-(5-methyl-2,4-dioxo-3,4-dihydropyrimidin-1(2H)-yl)tetrahydrofuran-3-yl)methyl)urea (in 50 mM Tris-HCl, pH 7.4, 50 mM KCl, 2 mM MgCl2, at 37°C); 0.045 mM for 5'-[5-amino-4-[4-chloro-3-(trifluoromethyl)phenyl]-1H-1,2,3-triazol-1-yl]-2',5'-dideoxy-3,4-dihydrothymidine (in 50 mM Tris-HCl, pH 7.4, 50 mM KCl, 2 mM MgCl2, at 37°C); 0.073 mM for 5-(5'-amino-5'-deoxy-beta-D-thymidin-5'-N-yl)-1-(4-chloro-3-trifluoromethylphenyl)-tetrazole (in 50 mM Tris-HCl, pH 7.4, 50 mM KCl, 2 mM MgCl2, at 37°C); 0.1 mM for 3'-azido-3'-deoxy-4-thio-beta-D-thymidine (Ki above 0.1 mM, in 50 mM Tris-HCl, pH 7.4, 50 mM KCl, 2 mM MgCl2, at 37°C); 0.201 mM for 5'-(4-chlorophenyl-1,2,3-triazol-1-yl)-5'-deoxy-beta-D-thymidine (in 50 mM Tris-HCl, pH 7.4, 50 mM KCl, 2 mM MgCl2, at 37°C)
Names used: thymidine monophosphate kinase; TMPK

Toti, K.S.; Verbeke, F.; Risseeuw, M.D.; Frecer, V.; Munier-Lehmann, H.; Van Calenbergh, S. Synthesis and evaluation of 5-modified thymidines and 5-hydroxymethyl-2-deoxyuridines as Mycobacterium tuberculosis thymidylate kinase inhibitors (2013), Bioorg. Med. Chem., 21, 257-268.
Organisms: Mycobacterium tuberculosis
Substrates and products: ATP + TMP -> ADP + TDP
Inhibitors (-): 1-((2R,4S,5R)-4-hydroxy-5-(2-(methylsulfonyl)ethyl)tetrahydrofuran-2-yl)-5-methylpyrimidine-2,4(1H,3H)-dione; 1-((2R,4S,5R)-5-(2-(1H-tetrazol-5-yl)ethyl)-4-hydroxytetrahydrofuran-2-yl)-5-(hydroxymethyl)pyrimidine-2,4(1H,3H)-dione; 1-((2R,4S,5R)-5-(2-(1H-tetrazol-5-yl)ethyl)-4-hydroxytetrahydrofuran-2-yl)-5-methylpyrimidine-2,4(1H,3H)-dione; 1-[(4aR,5S,7R,7aR)-5-(hydroxymethyl)-2-thioxohexahydro-2H-furo[3,4-e][1,3]oxazin-7-yl]-5-methylpyrimidine-2,4(1H,3H)-dione; 1-[5-([[4-chloro-3-(trifluoromethyl)phenyl]carbamothioyl]amino)-2,5-dideoxy-a-D-erythro-pentofuranosyl]-5-methyl-4-thioxo-3,4-dihydropyrimidin-2(1H)-one; 2-((2R,3S,5R)-3-((tert-butyldimethylsilyl)oxy)-5-(5-methyl-2,4-dioxo-3,4-dihydropyrimidin-1(2H)-yl)tetrahydrofuran-2-yl)-N-methylethanesulfonamide; 2-[(4aS,5R,7R,7aR)-5-[5-(hydroxymethyl)-2,4-dioxo-3,4-dihydropyrimidin-1(2H)-yl]-2,2-dioxidooctahydrocyclopenta[c][1,2,6]thiadiazin-7-yl]-N-methylethanesulfonamide; 3-((2R,3S,5R)-3-hydroxy-5-(5-(hydroxymethyl)-2,4-dioxo-3,4-dihydropyrimidin-1(2H)-yl)tetrahydrofuran-2-yl)propanenitrile; 3-((2R,3S,5R)-3-hydroxy-5-(5-methyl-2,4-dioxo-3,4-dihydropyrimidin-1(2H)-yl)tetrahydrofuran-2-yl)propanenitrile; 5-hydroxymethyl-dUMP; not inhibited by 3-((2R,3S,5R)-3-hydroxy-5-(5-(hydroxymethyl)-2,4-dioxo-3,4-dihydropyrimidin-1(2H)-yl)tetrahydrofuran-2-yl)propanenitrile and 1-((2R,4S,5R)-5-(2-(1H-tetrazol-5-yl)ethyl)-4-hydroxytetrahydrofuran-2-yl)-5-(hydroxymethyl)pyrimidine-2,4(1H,3H)-dione
Ki: 0.00017 mM for 1-[5-([[4-chloro-3-(trifluoromethyl)phenyl]carbamothioyl]amino)-2,5-dideoxy-a-D-erythro-pentofuranosyl]-5-methyl-4-thioxo-3,4-dihydropyrimidin-2(1H)-one (pH and temperature not specified in the publication); 0.00029 mM for 2-[(4aS,5R,7R,7aR)-5-[5-(hydroxymethyl)-2,4-dioxo-3,4-dihydropyrimidin-1(2H)-yl]-2,2-dioxidooctahydrocyclopenta[c][1,2,6]thiadiazin-7-yl]-N-methylethanesulfonamide (pH and temperature not specified in the publication); 0.0035 mM for 1-[(4aR,5S,7R,7aR)-5-(hydroxymethyl)-2-thioxohexahydro-2H-furo[3,4-e][1,3]oxazin-7-yl]-5-methylpyrimidine-2,4(1H,3H)-dione (pH and temperature not specified in the publication); 0.048 mM for 3-((2R,3S,5R)-3-hydroxy-5-(5-methyl-2,4-dioxo-3,4-dihydropyrimidin-1(2H)-yl)tetrahydrofuran-2-yl)propanenitrile (pH and temperature not specified in the publication); 0.07 mM for 1-((2R,4S,5R)-5-(2-(1H-tetrazol-5-yl)ethyl)-4-hydroxytetrahydrofuran-2-yl)-5-methylpyrimidine-2,4(1H,3H)-dione (pH and temperature not specified in the publication); 0.11 mM for 5-hydroxymethyl-dUMP (pH and temperature not specified in the publication); 0.24 mM for 2-((2R,3S,5R)-3-((tert-butyldimethylsilyl)oxy)-5-(5-methyl-2,4-dioxo-3,4-dihydropyrimidin-1(2H)-yl)tetrahydrofuran-2-yl)-N-methylethanesulfonamide (pH and temperature not specified in the publication); 0.34 mM for 1-((2R,4S,5R)-4-hydroxy-5-(2-(methylsulfonyl)ethyl)tetrahydrofuran-2-yl)-5-methylpyrimidine-2,4(1H,3H)-dione (pH and temperature not specified in the publication)
Names used: thymidylate kinase; TMPK

Familiar, O.; Munier-Lehmann, H.; Ainsa, J.A.; Camarasa, M.J.; Perez-Perez, M.J. Design, synthesis and inhibitory activity against Mycobacterium tuberculosis thymidine monophosphate kinase of acyclic nucleoside analogues with a distal imidazoquinolinone (2010), Eur. J. Med. Chem., 45, 5910-5918.
Organisms: Mycobacterium tuberculosis
Natural substrates and products: ATP + dTMP -> ADP + dTDP
Inhibitors (-): (+/-)(Z)-5-acetamido-1-(4-(thymin-1-yl)but-2-enyl)-5,6-dihydro-1H-imidazo[4,5,1-ij]quinolin-2(4H)-one; (+/-)(Z)-5-amino-1-(4-(thymin-1-yl)but-2-enyl)-5,6-dihydro-1H-imidazo[4,5,1-ij]quinolin-2(4H)-one; (Z)-1-(4-(thymin-1-yl)but-2-enyl)-5,6-dihydro-1H-imidazo[4,5,1-ij]quinolin-2(4H)-one; (Z)-8-acetamido-1-(4-(thymin-1-yl)but-2-enyl)-5,6-dihydro-1H-imidazo[4,5,1-ij]quinolin-2(4H)-one; (Z)-8-amino-1-(4-(thymin-1-yl)but-2-enyl)-5,6-dihydro-1H-imidazo[4,5,1-ij]quinolin-2(4H)-one; 1-[(2Z)-(4-(5-bromouracil-1-yl)but-2-enyl)]-5,6-dihydro-1H,4H-1,2,5-thiadiazolo[4,3,2-ij]quinolin-2,2-dioxide; 1-[(2Z)-4-(1,1-dioxido-2H-naphtho[1,8-cd][1,2]thiazol-2-yl)but-2-en-1-yl]-5-methylpyrimidine-2,4(1H,3H)-dione; 1-[(Z)-(4-(thymin-1-yl)but-2-enyl)]-5,6-dihydro-1H,4H-1,2,5-thiadiazolo[4,3,2-ij]quinolin-2,2-dioxide; 5-methyl-1-[(2Z)-4-(2-oxobenzo[cd]indol-1(2H)-yl)but-2-en-1-yl]pyrimidine-2,4(1H,3H)-dione
Ki: 0.00027 mM for 1-[(2Z)-4-(1,1-dioxido-2H-naphtho[1,8-cd][1,2]thiazol-2-yl)but-2-en-1-yl]-5-methylpyrimidine-2,4(1H,3H)-dione (in 50 mM Tris-HCl pH 7.4, 50 mM KCl, 2 mM MgCl2, temperature not specified in the publication); 0.0003 mM for 1-[(2Z)-(4-(5-bromouracil-1-yl)but-2-enyl)]-5,6-dihydro-1H,4H-1,2,5-thiadiazolo[4,3,2-ij]quinolin-2,2-dioxide (in 50 mM Tris-HCl pH 7.4, 50 mM KCl, 2 mM MgCl2, temperature not specified in the publication); 0.00042 mM for 5-methyl-1-[(2Z)-4-(2-oxobenzo[cd]indol-1(2H)-yl)but-2-en-1-yl]pyrimidine-2,4(1H,3H)-dione (in 50 mM Tris-HCl pH 7.4, 50 mM KCl, 2 mM MgCl2, temperature not specified in the publication); 0.00057 mM for 1-[(Z)-(4-(thymin-1-yl)but-2-enyl)]-5,6-dihydro-1H,4H-1,2,5-thiadiazolo[4,3,2-ij]quinolin-2,2-dioxide (in 50 mM Tris-HCl pH 7.4, 50 mM KCl, 2 mM MgCl2, temperature not specified in the publication); 0.00093 mM for (Z)-8-acetamido-1-(4-(thymin-1-yl)but-2-enyl)-5,6-dihydro-1H-imidazo[4,5,1-ij]quinolin-2(4H)-one (in 50 mM Tris-HCl pH 7.4, 50 mM KCl, 2 mM MgCl2, temperature not specified in the publication); 0.00116 mM for (Z)-1-(4-(thymin-1-yl)but-2-enyl)-5,6-dihydro-1H-imidazo[4,5,1-ij]quinolin-2(4H)-one (in 50 mM Tris-HCl pH 7.4, 50 mM KCl, 2 mM MgCl2, temperature not specified in the publication); 0.00246 mM for (Z)-8-amino-1-(4-(thymin-1-yl)but-2-enyl)-5,6-dihydro-1H-imidazo[4,5,1-ij]quinolin-2(4H)-one (in 50 mM Tris-HCl pH 7.4, 50 mM KCl, 2 mM MgCl2, temperature not specified in the publication); 0.0058 mM for (+/-)(Z)-5-acetamido-1-(4-(thymin-1-yl)but-2-enyl)-5,6-dihydro-1H-imidazo[4,5,1-ij]quinolin-2(4H)-one (in 50 mM Tris-HCl pH 7.4, 50 mM KCl, 2 mM MgCl2, temperature not specified in the publication); 0.00707 mM for (+/-)(Z)-5-amino-1-(4-(thymin-1-yl)but-2-enyl)-5,6-dihydro-1H-imidazo[4,5,1-ij]quinolin-2(4H)-one (in 50 mM Tris-HCl pH 7.4, 50 mM KCl, 2 mM MgCl2, temperature not specified in the publication)
KM: 0.0045 mM for dTMP (in 50 mM Tris-HCl pH 7.4, 50 mM KCl, 2 mM MgCl2, temperature not specified in the publication)
Names used: thymidine monophosphate kinase; TMPK

Topalis, D.; Pradere, U.; Roy, V.; Caillat, C.; Azzouzi, A.; Broggi, J.; Snoeck, R.; Andrei, G.; Lin, J.; Eriksson, S.; Alexandre, J.A.; El-Amri, C.; Deville-Bonne, D.; Meyer, P.; Balzarini, J.; Agrofoglio, L.A. Novel antiviral C5-substituted pyrimidine acyclic nucleoside phosphonates selected as human thymidylate kinase substrates (2011), J. Med. Chem., 54, 222-232.
Organisms: Homo sapiens
Protein: DTYMK (P23919)
Natural substrates and products: ATP + dTMP -> ADP + dTDP
Substrates and products: ATP + 3'-azido-2',3'-dideoxythymidine monophosphate -> ADP + 3'-azido-2',3'-dideoxythymidine diphosphate; ATP + 5-bromo-dUMP -> ADP + 5-bromo-dUDP; ATP + dUMP -> ADP + dUDP; ATP + N1-[(E)-3-dihydroxyphosphonyl-prop-2-enyl]-thymine -> ADP + ?; ATP + N1-[(E)-4-dihydroxyphosphonyl-but-2-enyl]-5-chlorouracil -> ADP + ?; ATP + N1-[(E)-4-dihydroxyphosphonyl-but-2-enyl]-5-fluorouracil -> ADP + ?; ATP + N1-[(E)-4-dihydroxyphosphonyl-but-2-enyl]-thymine -> ADP + ?; ATP + N1-[(E)-4-dihydroxyphosphonyl-but-2-enyl]-uracil -> ADP + ?; ATP + N1-[(E)-5-dihydroxyphosphonyl-pent-2-enyl]-5-bromouracil -> ADP + ?; ATP + N1-[(E)-5-dihydroxyphosphonyl-pent-2-enyl]-5-chlorouracil -> ADP + ?; ATP + N1-[(E)-5-dihydroxyphosphonyl-pent-2-enyl]-5-fluorouracil -> ADP + ?; ATP + N1-[(E)-5-dihydroxyphosphonyl-pent-2-enyl]-thymine -> ADP + ?; ATP + N1-[(E)-5-dihydroxyphosphonyl-pent-2-enyl]-uracil -> ADP + ?; no activity with cidofovir, N1-[(E)-3-dihydroxyphosphonyl-prop-2-enyl]-uracil, N1-[(E)-3-dihydroxyphosphonyl-prop-2-enyl]-5-chlorouracil, N1-[(E)-3-dihydroxyphosphonyl-prop-2-enyl]-5-bromouracil, N1-[(E)-3-dihydroxyphosphonyl-prop-2-enyl]-5-fluoro-uracil, and N1-[(E)-3-dihydroxyphosphonyl-prop-2-enyl]-thymine
KM: 0.01 mM for 5-bromo-dUMP (at 37°C in 50 mM Tris-HCl, pH 7.4, containing 50 mM KCl and 5 mM MgCl2); 0.02 mM for dTMP (at 37°C in 50 mM Tris-HCl, pH 7.4, containing 50 mM KCl and 5 mM MgCl2); 0.02 mM for N1-[(E)-4-dihydroxyphosphonyl-but-2-enyl]-5-chlorouracil (at 37°C in 50 mM Tris-HCl, pH 7.4, containing 50 mM KCl and 5 mM MgCl2); 0.024 mM for N1-[(E)-4-dihydroxyphosphonyl-but-2-enyl]-thymine (at 37°C in 50 mM Tris-HCl, pH 7.4, containing 50 mM KCl and 5 mM MgCl2); 0.1 mM for N1-[(E)-5-dihydroxyphosphonyl-pent-2-enyl]-thymine (at 37°C in 50 mM Tris-HCl, pH 7.4, containing 50 mM KCl and 5 mM MgCl2); 0.13 mM for N1-[(E)-4-dihydroxyphosphonyl-but-2-enyl]-5-chlorouracil (at 37°C in 50 mM Tris-HCl, pH 7.4, containing 50 mM KCl and 5 mM MgCl2); 0.15 mM for N1-[(E)-5-dihydroxyphosphonyl-pent-2-enyl]-5-chlorouracil (at 37°C in 50 mM Tris-HCl, pH 7.4, containing 50 mM KCl and 5 mM MgCl2); 0.16 mM for N1-[(E)-5-dihydroxyphosphonyl-pent-2-enyl]-5-bromouracil (at 37°C in 50 mM Tris-HCl, pH 7.4, containing 50 mM KCl and 5 mM MgCl2); 0.17 mM for dUMP (at 37°C in 50 mM Tris-HCl, pH 7.4, containing 50 mM KCl and 5 mM MgCl2); 1 mM for N1-[(E)-3-dihydroxyphosphonyl-prop-2-enyl]-thymine (at 37°C in 50 mM Tris-HCl, pH 7.4, containing 50 mM KCl and 5 mM MgCl2); 1 mM for N1-[(E)-4-dihydroxyphosphonyl-but-2-enyl]-5-fluorouracil (at 37°C in 50 mM Tris-HCl, pH 7.4, containing 50 mM KCl and 5 mM MgCl2); 1.7 mM for N1-[(E)-4-dihydroxyphosphonyl-but-2-enyl]-uracil (at 37°C in 50 mM Tris-HCl, pH 7.4, containing 50 mM KCl and 5 mM MgCl2); 1.9 mM for N1-[(E)-5-dihydroxyphosphonyl-pent-2-enyl]-5-fluorouracil (at 37°C in 50 mM Tris-HCl, pH 7.4, containing 50 mM KCl and 5 mM MgCl2); 2.5 mM for N1-[(E)-5-dihydroxyphosphonyl-pent-2-enyl]-uracil (at 37°C in 50 mM Tris-HCl, pH 7.4, containing 50 mM KCl and 5 mM MgCl2)
kcat: 0.058 s-1 for N1-[(E)-5-dihydroxyphosphonyl-pent-2-enyl]-5-bromouracil (at 37°C in 50 mM Tris-HCl, pH 7.4, containing 50 mM KCl and 5 mM MgCl2); 0.074 s-1 for N1-[(E)-5-dihydroxyphosphonyl-pent-2-enyl]-uracil (at 37°C in 50 mM Tris-HCl, pH 7.4, containing 50 mM KCl and 5 mM MgCl2); 0.09 s-1 for N1-[(E)-5-dihydroxyphosphonyl-pent-2-enyl]-5-fluorouracil (at 37°C in 50 mM Tris-HCl, pH 7.4, containing 50 mM KCl and 5 mM MgCl2); 0.1 s-1 for N1-[(E)-5-dihydroxyphosphonyl-pent-2-enyl]-5-chlorouracil (at 37°C in 50 mM Tris-HCl, pH 7.4, containing 50 mM KCl and 5 mM MgCl2); 0.32 s-1 for N1-[(E)-5-dihydroxyphosphonyl-pent-2-enyl]-thymine (at 37°C in 50 mM Tris-HCl, pH 7.4, containing 50 mM KCl and 5 mM MgCl2); 0.48 s-1 for N1-[(E)-4-dihydroxyphosphonyl-but-2-enyl]-uracil (at 37°C in 50 mM Tris-HCl, pH 7.4, containing 50 mM KCl and 5 mM MgCl2); 0.5 s-1 for N1-[(E)-4-dihydroxyphosphonyl-but-2-enyl]-5-chlorouracil (at 37°C in 50 mM Tris-HCl, pH 7.4, containing 50 mM KCl and 5 mM MgCl2); 0.6 s-1 for N1-[(E)-3-dihydroxyphosphonyl-prop-2-enyl]-thymine (at 37°C in 50 mM Tris-HCl, pH 7.4, containing 50 mM KCl and 5 mM MgCl2); 0.73 s-1 for N1-[(E)-4-dihydroxyphosphonyl-but-2-enyl]-5-fluorouracil (at 37°C in 50 mM Tris-HCl, pH 7.4, containing 50 mM KCl and 5 mM MgCl2); 0.84 s-1 for N1-[(E)-4-dihydroxyphosphonyl-but-2-enyl]-thymine (at 37°C in 50 mM Tris-HCl, pH 7.4, containing 50 mM KCl and 5 mM MgCl2); 0.9 s-1 for N1-[(E)-4-dihydroxyphosphonyl-but-2-enyl]-5-chlorouracil (at 37°C in 50 mM Tris-HCl, pH 7.4, containing 50 mM KCl and 5 mM MgCl2); 1.2 s-1 for 5-bromo-dUMP (at 37°C in 50 mM Tris-HCl, pH 7.4, containing 50 mM KCl and 5 mM MgCl2); 3 s-1 for dTMP (at 37°C in 50 mM Tris-HCl, pH 7.4, containing 50 mM KCl and 5 mM MgCl2); 4.8 s-1 for dUMP (at 37°C in 50 mM Tris-HCl, pH 7.4, containing 50 mM KCl and 5 mM MgCl2)
kcat/KM: 0.03 mM-1 s-1 for N1-[(E)-5-dihydroxyphosphonyl-pent-2-enyl]-uracil (at 37°C in 50 mM Tris-HCl, pH 7.4, containing 50 mM KCl and 5 mM MgCl2); 0.047 mM-1 s-1 for N1-[(E)-5-dihydroxyphosphonyl-pent-2-enyl]-5-fluorouracil (at 37°C in 50 mM Tris-HCl, pH 7.4, containing 50 mM KCl and 5 mM MgCl2); 0.28 mM-1 s-1 for N1-[(E)-4-dihydroxyphosphonyl-but-2-enyl]-uracil (at 37°C in 50 mM Tris-HCl, pH 7.4, containing 50 mM KCl and 5 mM MgCl2); 0.36 mM-1 s-1 for N1-[(E)-5-dihydroxyphosphonyl-pent-2-enyl]-5-bromouracil (at 37°C in 50 mM Tris-HCl, pH 7.4, containing 50 mM KCl and 5 mM MgCl2); 0.6 mM-1 s-1 for N1-[(E)-3-dihydroxyphosphonyl-prop-2-enyl]-thymine (at 37°C in 50 mM Tris-HCl, pH 7.4, containing 50 mM KCl and 5 mM MgCl2); 0.66 mM-1 s-1 for N1-[(E)-5-dihydroxyphosphonyl-pent-2-enyl]-5-chlorouracil (at 37°C in 50 mM Tris-HCl, pH 7.4, containing 50 mM KCl and 5 mM MgCl2); 0.73 mM-1 s-1 for N1-[(E)-4-dihydroxyphosphonyl-but-2-enyl]-5-fluorouracil (at 37°C in 50 mM Tris-HCl, pH 7.4, containing 50 mM KCl and 5 mM MgCl2); 3.2 mM-1 s-1 for N1-[(E)-5-dihydroxyphosphonyl-pent-2-enyl]-thymine (at 37°C in 50 mM Tris-HCl, pH 7.4, containing 50 mM KCl and 5 mM MgCl2); 4.1 mM-1 s-1 for N1-[(E)-4-dihydroxyphosphonyl-but-2-enyl]-5-chlorouracil (at 37°C in 50 mM Tris-HCl, pH 7.4, containing 50 mM KCl and 5 mM MgCl2); 28 mM-1 s-1 for dUMP (at 37°C in 50 mM Tris-HCl, pH 7.4, containing 50 mM KCl and 5 mM MgCl2); 35 mM-1 s-1 for N1-[(E)-4-dihydroxyphosphonyl-but-2-enyl]-thymine (at 37°C in 50 mM Tris-HCl, pH 7.4, containing 50 mM KCl and 5 mM MgCl2); 45 mM-1 s-1 for N1-[(E)-4-dihydroxyphosphonyl-but-2-enyl]-5-chlorouracil (at 37°C in 50 mM Tris-HCl, pH 7.4, containing 50 mM KCl and 5 mM MgCl2); 120 mM-1 s-1 for 5-bromo-dUMP (at 37°C in 50 mM Tris-HCl, pH 7.4, containing 50 mM KCl and 5 mM MgCl2); 150 mM-1 s-1 for dTMP (at 37°C in 50 mM Tris-HCl, pH 7.4, containing 50 mM KCl and 5 mM MgCl2)
Crystal structure: in complex with phosphorylated N1-[(E)-4-dihydroxyphosphonyl-but-2-enyl]-thymine and ADP, vapor diffusion method, using 14% (w/v) PEG 3350, 0.1 M HEPES pH 7.5, at 20°C
Names used: thymidine monophosphate kinase; thymidylate kinase; TMP kinase; TMPK